Organism: Homo sapiens

## Subunits
ATP-dependent RNA helicase A (DHX9, UniProt Q08211), EC 3.6.4.13. Unwinds double-stranded DNA and RNA in a 3' to 5' direction. Alteration of secondary structure may subsequently influence interactions with proteins or other nucleic acids. Functions as a transcriptional activator. Component of the CRD-mediated complex that promotes MYC mRNA stability. Involved with LARP6 in the stabilization of type I collagen mRNAs for CO1A1 and CO1A2.
Histone H2AX (H2AFX, UniProt P16104). Variant histone H2A which replaces conventional H2A in a subset of nucleosomes. Nucleosomes wrap and compact DNA into chromatin, limiting DNA accessibility to the cellular machineries which require DNA as a template. Histones thereby play a central role in transcription regulation, DNA repair, DNA replication and chromosomal stability. DNA accessibility is regulated via a complex set of post-translational modifications of histones, also called histone code, and nucleosome remodeling. Required for checkpoint-mediated arrest of cell cycle progression in response to low doses of ionizing radiation and for efficient repair of DNA double strand breaks (DSBs) specifically when modified by C-terminal phosphorylation.
X-ray repair cross-complementing protein 6 (XRCC6, UniProt P12956), EC 3.6.4.-; 4.2.99.-. Single-stranded DNA-dependent ATP-dependent helicase. Has a role in chromosome translocation. The DNA helicase II complex binds preferentially to fork-like ends of double-stranded DNA in a cell cycle-dependent manner. It works in the 3'-5' direction. Binding to DNA may be mediated by XRCC6. Involved in DNA non-homologous end joining (NHEJ) required for double-strand break repair and V(D)J recombination. The XRCC5/6 dimer acts as regulatory subunit of the DNA-dependent protein kinase complex DNA-PK by increasing the affinity of the catalytic subunit PRKDC to DNA by 100-fold. The XRCC5/6 dimer is probably involved in stabilizing broken DNA ends and bringing them together. The assembly of the DNA-PK complex to DNA ends is required for the NHEJ ligation step. Required for osteocalcin gene expression. Probably also acts as a 5'-deoxyribose-5-phosphate lyase (5'-dRP lyase), by catalyzing the beta-elimination of the 5' deoxyribose-5-phosphate at an abasic site near double-strand breaks. 5'-dRP lyase activity allows to 'clean' the termini of abasic sites, a class of nucleotide damage commonly associated with strand breaks, before such broken ends can be joined. The XRCC5/6 dimer together with APEX1 acts as a negative regulator of transcription.

Enzyme or complex: GammaH2AFX-NDHII-Ku70-DNA complex